Reaction: malonyl-CoA + 11 H(+) + 5 NADPH + 5 (R)-methylmalonyl-CoA = 10-deoxymethynolide + 6 CO2 + 5 NADP(+) + 6 CoA + 2 H2O
Mass and charge balanced.
Compounds:
- malonyl-CoA (MNXM1106093; chebi:57384), C24H33N7O19P3S, charge -5, SMILES CC(C)(COP(=O)([O-])OP(=O)([O-])OC[C@H]1O[C@@H](N2C=NC3=C2N=CN=C3N)[C@H](O)[C@@H]1OP(=O)([O-])[O-])[C@@H](O)C(=O)NCCC(=O)NCCSC(=O)CC(=O)[O-]
- H(+) (MNXM1; mnx:PROTON), H, charge 1, SMILES [H+]
- NADPH (MNXM738702; chebi:57783), C21H26N7O17P3, charge -4, SMILES NC(=O)C1=CN([C@@H]2O[C@H](COP(=O)([O-])OP(=O)([O-])OC[C@H]3O[C@@H](N4C=NC5=C4N=CN=C5N)[C@H](OP(=O)([O-])[O-])[C@@H]3O)[C@@H](O)[C@H]2O)C=CC1
- (R)-methylmalonyl-CoA (MNXM738783; chebi:57326), C25H35N7O19P3S, charge -5, SMILES C[C@H](C(=O)[O-])C(=O)SCCNC(=O)CCNC(=O)[C@H](O)C(C)(C)COP(=O)([O-])OP(=O)([O-])OC[C@H]1O[C@@H](N2C=NC3=C2N=CN=C3N)[C@H](O)[C@@H]1OP(=O)([O-])[O-]
- 10-deoxymethynolide (MNXM1363837; chebi:29461), C17H28O4, charge 0, SMILES CC[C@H]1OC(=O)[C@H](C)[C@@H](O)[C@@H](C)C[C@@H](C)C(=O)/C=C/[C@H]1C
- CO2 (MNXM13; chebi:16526), CO2, charge 0, SMILES O=C=O
- NADP(+) (MNXM5; chebi:58349), C21H25N7O17P3, charge -3, SMILES NC(=O)C1=CC=C[N+]([C@@H]2O[C@H](COP(=O)([O-])OP(=O)([O-])OC[C@H]3O[C@@H](N4C=NC5=C4N=CN=C5N)[C@H](OP(=O)([O-])[O-])[C@@H]3O)[C@@H](O)[C@H]2O)=C1
- CoA (MNXM727276; chebi:57287), C21H32N7O16P3S, charge -4, SMILES CC(C)(COP(=O)([O-])OP(=O)([O-])OC[C@H]1O[C@@H](N2C=NC3=C2N=CN=C3N)[C@H](O)[C@@H]1OP(=O)([O-])[O-])[C@@H](O)C(=O)NCCC(=O)NCCS
- H2O (WATER; mnx:WATER), H2O, charge 0, SMILES [H]O[H]

The same reaction in each source database:
- ModelSEED: 5 NADPH + 11 H+ + Malonyl-CoA + 5 L-methylmalonyl-CoA = 2 H2O + 5 NADP + 6 CoA + 6 CO2 + 10-Deoxymethynolide

Names: R06458

Source identifiers: ModelSEED rxn15619
MetaNetX MNXR173495
